TLX1: pathway-derived functional interactions
Reactome functional interaction network. Organism: Homo sapiens.

TLX1 acts on [expression control] ALDH1A1.
TLX1 is acted on by [expression control] CTBP2.